Possible Homo sapiens genes, matched automatically to the figure's text: AR, GALR3, GALR1

Caption: The locus coeruleus (LC) pathway to cortex and its involvement in stress. Many neurons in the locus coeruleus coexpress NA and GAL. In rats, under normal circumstances these neurons fire spontaneously in a slow and regular fashion (), but in response to stress they react with increased activity and burst firing (). NA is stored primarily in synaptic vesicles and is released at low activity and more so after stress (, ), acting on adrenoreceptors (ARs). GAL is stored only in large, dense core (LDC) vesicles and is released extrasynaptically () in response to increased/burst firing () from these vesicles in nerve endings in the forebrain. In humans (this study), GAL may, e.g., activate inhibitory postsynaptic GAL1 receptors (GalR1) on neurons in the dorsolateral prefrontal cortex (DLPFC) and anterior cingulate cortex (ACC). Presumably, release also can occur from dendrites/soma in the locus coeruleus, activating inhibitory GAL3 autoreceptors (GalR3). It is hypothesized that under excessive/chronic stress GAL induces a long-lasting inhibition of NA neurons and thus of NA release in forebrain regions such as the dorsolateral prefrontal cortex and anterior cingulate cortex, contributing to the development of MDD. Not included are changes in GAL, GALR1, and GALR3 mRNA levels in the dorsolateral prefrontal cortex.
Paper: Alterations in the neuropeptide galanin system in major depressive disorder involve levels of transcripts, methylation, and peptide. Swapnali Barde, et al. Proc Natl Acad Sci U S A. 2016 Dec 27;113(52):E8472-E8481. PMC5206567, F7
Pathway figure: The locus coeruleus (LC) pathway to cortex and its involvement in stress
